Organism: Homo sapiens
Source: HGNC, mainclass

Members (13):
1. EIF3A, EIF3B, EIF3C, EIF3D, EIF3E, EIF3F, EIF3G, EIF3H, EIF3I, EIF3J, EIF3K, EIF3L, EIF3M

Category: Eukaryotic translation initiation factor 3